2'-deoxyinosine-5'-diphosphate (Homo sapiens): relations recorded in Recon X
Pathway Commons derived these pairs by rule from the database's reactions. Any PMIDs belong to those reactions, and may not test the pair.

2'-deoxyinosine-5'-diphosphate is produced from dITP(4-) [PMID 7050910, 9099850].
2'-deoxyinosine-5'-diphosphate is used to produce dITP(4-) [PMID 7050910, 9099850].